Compound: (S)-Mevalonate
KEGG compound C02104
Also called: (S)-Mevalonic acid; (S)-3,5-Dihydroxy-3-methylvaleric acid

Properties:
  Formula: C6H12O4
  Exact mass: 148.0736
  Mol weight: 148.1571

Cross-references:
  CAS: 32451-23-3
  PubChem: 5186
  ChEBI: 18790 28880
  NIKKAJI: J5.859I
